Pathway: isopentenyl diphosphate biosynthesis via DXP pathway
Organism: Listeria monocytogenes serotype 4b (strain F2365)

Class: Isoprenoid biosynthesis

Sub-pathway: isopentenyl diphosphate from 1-deoxy-D-xylulose 5-phosphate
Step 1 of 6: 1-deoxy-D-xylulose 5-phosphate reductoisomerase, gene dxr (LMOf2365_1334), UniProt Q720A5, EC 1.1.1.267
  1-deoxy-D-xylulose 5-phosphate + NADPH + H(+) => 2-C-methyl-D-erythritol 4-phosphate + NADP(+) [RHEA:13717]
  Cofactors: Mg(2+), Mn(2+)
  Function: Catalyzes the NADPH-dependent rearrangement and reduction of 1-deoxy-D-xylulose-5-phosphate (DXP) to 2-C-methyl-D-erythritol 4-phosphate (MEP).
  Evidence for the pathway: by sequence model
Step 2 of 6: 2-C-methyl-D-erythritol 4-phosphate cytidylyltransferase, gene ispD (LMOf2365_0247), UniProt Q724H7, EC 2.7.7.60
  2-C-methyl-D-erythritol 4-phosphate + CTP + H(+) = 4-CDP-2-C-methyl-D-erythritol + diphosphate [RHEA:13429]
  Function: Catalyzes the formation of 4-diphosphocytidyl-2-C-methyl-D-erythritol from CTP and 2-C-methyl-D-erythritol 4-phosphate (MEP).
Step 3 of 6: 4-diphosphocytidyl-2-C-methyl-D-erythritol kinase, gene ispE (LMOf2365_0201), UniProt Q724M3, EC 2.7.1.148
  4-CDP-2-C-methyl-D-erythritol + ATP = 4-CDP-2-C-methyl-D-erythritol 2-phosphate + ADP + H(+) [RHEA:18437]
  Function: Catalyzes the phosphorylation of the position 2 hydroxy group of 4-diphosphocytidyl-2C-methyl-D-erythritol.
  Evidence for the pathway: by sequence model
Step 4 of 6: 2-C-methyl-D-erythritol 2,4-cyclodiphosphate synthase, gene ispF (LMOf2365_0248), UniProt Q724H6, EC 4.6.1.12
  4-CDP-2-C-methyl-D-erythritol 2-phosphate = 2-C-methyl-D-erythritol 2,4-cyclic diphosphate + CMP [RHEA:23864]
  Cofactors: a divalent metal cation
  Function: Involved in the biosynthesis of isopentenyl diphosphate (IPP) and dimethylallyl diphosphate (DMAPP), two major building blocks of isoprenoid compounds. Catalyzes the conversion of 4-diphosphocytidyl-2-C-methyl-D-erythritol 2-phosphate (CDP-ME2P) to 2-C-methyl-D-erythritol 2,4-cyclodiphosphate (ME-CPP) with a corresponding release of cytidine 5-monophosphate (CMP).
  Evidence for the pathway: by sequence model
Step 5 of 6: 4-hydroxy-3-methylbut-2-en-1-yl diphosphate synthase (flavodoxin), gene ispG (LMOf2365_1460), UniProt Q71ZM9, EC 1.17.7.3
  (2E)-4-hydroxy-3-methylbut-2-enyl diphosphate + oxidized [flavodoxin] + H2O + 2 H(+) = 2-C-methyl-D-erythritol 2,4-cyclic diphosphate + reduced [flavodoxin] [RHEA:43604]
  Cofactors: [4Fe-4S] cluster
  Evidence for the pathway: by sequence model
Step 6 of 6: 4-hydroxy-3-methylbut-2-enyl diphosphate reductase, gene ispH (LMOf2365_1470), UniProt Q71ZL9, EC 1.17.7.4
  isopentenyl diphosphate + 2 oxidized [2Fe-2S]-[ferredoxin] + H2O = (2E)-4-hydroxy-3-methylbut-2-enyl diphosphate + 2 reduced [2Fe-2S]-[ferredoxin] + 2 H(+) [RHEA:24488]
  dimethylallyl diphosphate + 2 oxidized [2Fe-2S]-[ferredoxin] + H2O = (2E)-4-hydroxy-3-methylbut-2-enyl diphosphate + 2 reduced [2Fe-2S]-[ferredoxin] + 2 H(+) [RHEA:24825]
  Cofactors: [4Fe-4S] cluster
  Evidence for the pathway: by sequence model
